Mrpl2 (MGI:MGI:1351622)
GO-CAM causal activity model. Organism: Mus musculus.

Annotated activities:
- Mrpl2 acts causally upstream of or within translation [PMID 10593885]
- Mrpl2 has structural constituent of ribosome [PMID 10593885]
Other statements:
- Mrpl2 (located in mitochondrion) [PMID 18614015]
- Mrpl2 (part of large ribosomal subunit) [PMID 10593885]